MIOX (Homo sapiens): relations recorded in Comparative Toxicogenomics Database
Pathway Commons computed the links between genes from records about chemicals. Many just mean that two genes share a chemical or a treatment in the cited papers.

MIOX has its state changed by CXCL8 [PMID 25435355, 28238931]; HSPA1A [PMID 25435355, 31730894].
MIOX is affected by 17beta-estradiol [PMID 31614463]; N-methyl-4-phenylpyridinium [PMID 24810058, 28801915]; Resveratrol [PMID 23557933]; benzo[a]pyrene [PMID 25435355, 27901495]; cisplatin [PMID 37863467]; propanal [PMID 26079696]; tebuconazole [PMID 30458266]; valproic acid [PMID 29154799].